Mir207 (MGI:MGI:2676882)
GO-CAM causal activity model. Organism: Mus musculus.

Annotated activities:
- Mir207 acts causally upstream of or within cellular response to estrogen stimulus [PMID 18791161]
- Mir207 acts causally upstream of or within cellular response to decreased oxygen levels [PMID 19147652]